Candidate Homo sapiens genes, from OCR of the figure and alias matching: MTOR, ULK1, TFEB, FUNDC1, BNIP3, PINK1, BAX, NLRP3, GSDME, GSDMD, GPX4, NCOA4

Caption: Mitophagy resists two forms of cell death. Mitophagy is mediated by PINK1/Parkin as well as autophagy receptors NIX, BNIP3 and FUNDC1, and is regulated by p38/MAPK14 and autophagy regulatory pathways. Mitophagy resists pyroptosis and ferroptosis by ablating damaged mitochondria and the mtROS they produce. In terms of pyroptosis induction, mtROS can induce pyroptosis as well as release of IL-1β, IL-18 through the NF-κB/NLRP3-Caspase-1-GSDMD pathway and BAX-Caspase-3-GSDME pathway. In the pyroptosis pathway, cleaved N-terminal GSDM proteins lack membrane selectivity, causing damage to mitochondria, leading to the release of mtDNA and mtROS, and exacerbating pyroptosis. Under hypoxic conditions, HIF-1α upregulates both NLRP3 to promote pyroptosis and BNIP3 to promote mitophagy mitigating pyroptosis. In terms of ferroptosis induction, ferritinophagy increased LIP and ROS, promoting lipid peroxidation and ferroptosis. Mitochondrial VDAC opening-mediated mitochondrial labile iron uptake reduces LIP. As the continuous accumulation of mitochondrial labile iron exacerbates mitochondrial damage and induces mitophagy. Ultimately, mitochondrial iron is released into the cytoplasm, inducing ferroptosis in a mitophagy-dependent manner. The inhibition of mitochondrial complex I triggers mitophagy and mitophagy-dependent elevation of mtROS levels, which subsequently induces ferroptosis. FUNDC1 recruits GPX4 into mitochondria while activating mitophagy, leading to reduced GPX4 and enhanced ferroptosis
Paper: Ferroptosis and pyroptosis are connected through autophagy: a new perspective of overcoming drug resistance. Peng Zhao, et al. Mol Cancer. 2025;24(NA). PMC11740669, F3
Pathway figure: Mitophagy resists two forms of cell death
